One lipid class (a kind of Monoalkylmonoacylglycero-3-phosphocholine), from SwissLipids.
SMILES: C[N+](C)(C)CCOP([O-])(=O)OCC(COC=C[*])OC([*])=O

Together, these records describe 1-O-(alk-1-enyl)-2-acyl-glycero-3-phosphocholine.